MNXR199448: reaction in the MetaNetX namespace

Reaction: [NiFe]-hydrogenase large subunit with unformed NiFe(CO)(CN)2 cofactor (MNXM1562919) + a HypA hydrogenase accessory protein (MNXM1566442) = {[NiFe]-hydrogenase large subunit}-Fe(CO)(CN)2 (MNXM1562920) + Ni-[HypA hydrogenase accessory protein] (MNXM1566497)
Not balanced or not checked.
Compounds:
- [NiFe]-hydrogenase large subunit with unformed NiFe(CO)(CN)2 cofactor (MNXM1562919; metacycM:HyCE-Ni-Fe-CO-CN2), C3H3FeN2NiOS4*4, charge 5, SMILES [*]S.[*]S.[*]S[Ni+2].[*]S~[Fe+2](C#N)(C#N)C#[O+]
- a HypA hydrogenase accessory protein (MNXM1566442; metacycM:HypA)
- {[NiFe]-hydrogenase large subunit}-Fe(CO)(CN)2 (MNXM1562920; metacycM:HycE-Fe-CO-CN2), C3H4FeN2OS4*4, charge 3, SMILES [*]S.[*]S.[*]S.[*]S~[Fe+2](C#N)(C#N)C#[O+]
- Ni-[HypA hydrogenase accessory protein] (MNXM1566497; metacycM:Ni-HypA)

The same reaction in each source database:
- MetaCyc RXN-22650: Ni-[HypA hydrogenase accessory protein] + {[NiFe]-hydrogenase large subunit}-Fe(CO)(CN)2 => [NiFe]-hydrogenase large subunit with unformed NiFe(CO)(CN)2 cofactor + a HypA hydrogenase accessory protein
